L-proline biosynthesis in Salmonella dublin (strain CT_02021853)

Class: Amino-acid biosynthesis

Sub-pathway: L-glutamate 5-semialdehyde from L-glutamate
Step 1 of 2: Glutamate 5-kinase, gene proB (SeD_A0353), UniProt B5FJX4, EC 2.7.2.11
  L-glutamate + ATP = L-glutamyl 5-phosphate + ADP [RHEA:14877]
  Location: Cytoplasm
  Function: Catalyzes the transfer of a phosphate group to glutamate to form L-glutamate 5-phosphate.
  Evidence for the pathway: by sequence model
Step 2 of 2: Gamma-glutamyl phosphate reductase, gene proA (SeD_A0354), UniProt B5FJX5, EC 1.2.1.41
  L-glutamate 5-semialdehyde + phosphate + NADP(+) = L-glutamyl 5-phosphate + NADPH + H(+) [RHEA:19541]
  Location: Cytoplasm
  Evidence for the pathway: by sequence model
